Organism: Erythrobacter litoralis (strain HTCC2594)

Member: Phosphomethylpyrimidine synthase, gene thiC (ELI_09800), UniProt Q2N8D9, EC 4.1.99.17
  5-amino-1-(5-phospho-beta-D-ribosyl)imidazole + S-adenosyl-L-methionine = 4-amino-2-methyl-5-(phosphooxymethyl)pyrimidine + CO + 5'-deoxyadenosine + formate + L-methionine + 3 H(+) [RHEA:24840]
  Cofactors: [4Fe-4S] cluster
  Evidence for the pathway: by sequence model

Sub-pathway: thiamine phosphate from 4-amino-2-methyl-5-diphosphomethylpyrimidine and 4-methyl-5-(2-phosphoethyl)-thiazole
Step 1 of 1: Thiamine-phosphate synthase, gene thiE (ELI_05245), UniProt Q2NB00, EC 2.5.1.3
  2-[(2R,5Z)-2-carboxy-4-methylthiazol-5(2H)-ylidene]ethyl phosphate + 4-amino-2-methyl-5-(diphosphooxymethyl)pyrimidine + 2 H(+) = thiamine phosphate + CO2 + diphosphate [RHEA:47844]
  2-(2-carboxy-4-methylthiazol-5-yl)ethyl phosphate + 4-amino-2-methyl-5-(diphosphooxymethyl)pyrimidine + 2 H(+) = thiamine phosphate + CO2 + diphosphate [RHEA:47848]
  4-methyl-5-(2-phosphooxyethyl)-thiazole + 4-amino-2-methyl-5-(diphosphooxymethyl)pyrimidine + H(+) = thiamine phosphate + diphosphate [RHEA:22328]
  Cofactors: Mg(2+)
  Function: Condenses 4-methyl-5-(beta-hydroxyethyl)thiazole monophosphate (THZ-P) and 2-methyl-4-amino-5-hydroxymethyl pyrimidine pyrophosphate (HMP-PP) to form thiamine monophosphate (TMP).
  Evidence for the pathway: by sequence model

Pathway: thiamine diphosphate biosynthesis (cofactor biosynthesis) in Erythrobacter litoralis (strain HTCC2594).
